MNXR112004: R08459

Reaction: 2 (S)-N-methylcoclaurine = (+)-Tetrandrine
Not balanced or not checked.

The same reaction in each source database:
- KEGG R08459: 2 (S)-N-Methylcoclaurine <=> (+)-Tetrandrine
- ModelSEED rxn12105 (R08459): 2 (S)-N-Methylcoclaurine = Tetrandrine
